fukutin-related protein
KEGG ortholog K19873
Symbol: FKRP
EC: 2.7.8.-

Reactions catalysed
* G13093 + CDP-ribitol <=> G13094 + CMP (R12295)

Pathways
* Mannose type O-glycan biosynthesis (map00515)
* Metabolic pathways (map01100)

Modules
* O-glycan biosynthesis, mannose type (core M3) (M00872)

Diseases
* Muscular dystrophy-dystroglycanopathy type A (H00120)
* Limb-girdle muscular dystrophy (H00593)
* Muscular dystrophy-dystroglycanopathy type C (H01959)
* Muscular dystrophy-dystroglycanopathy type B (H01960)
* Congenital muscular dystrophy type 1C (H01961)
* Muscular dystrophy-dystroglycanopathy (H02307)

Functional classification
* KEGG Orthology (KO) > Brite Hierarchies > Protein families: metabolism > Glycosyltransferases
* KEGG Orthology (KO) > Brite Hierarchies > Protein families: genetic information processing > Membrane trafficking
* Glycosyltransferases > Glycan extension > O-Glycan
* Membrane trafficking > Endoplasmic reticulum (ER) - Golgi transport > Others > Others

Genes in model organisms
* Homo sapiens (human): FKRP
* Mus musculus (house mouse): Fkrp
* Drosophila melanogaster (fruit fly): CG15651
* Rattus norvegicus (rat): Fkrp
* Danio rerio (zebrafish): fkrp

References
* Alhamidi M et al. Fukutin-related protein resides in the Golgi cisternae of skeletal muscle fibres and forms disulfide-linked homodimers via an N-terminal interaction. PLoS One 6:e22968 (2011) doi:10.1371/journal.pone.0022968
